A KEGG ortholog group

Reactions catalysed:
Tetracenomycin B3 <=> Tetracenomycin E (R06702)

Pathways:
Biosynthesis of type II polyketide products (map01057)
Metabolic pathways (map01100)
Biosynthesis of secondary metabolites (map01110)

Modules:
Tetracenomycin C/8-demethyltetracenomycin C biosynthesis, tetracenomycin F2 => tetracenomycin C/8-demethyltetracenomycin C (M00783)

Functional classification:
KEGG Orthology (KO) > Brite Hierarchies > Protein families: metabolism > Polyketide biosynthesis proteins
Polyketide biosynthesis proteins > Polyketide tailoring proteins > Methylase

The ortholog described above: 8-O-methyltransferase
KEGG ortholog K15970
Symbol: tcmO

References:
Summers RG et al. Nucleotide sequence of the tcmII-tcmIV region of the tetracenomycin C biosynthetic gene cluster of Streptomyces glaucescens and evidence that the tcmN gene encodes a multifunctional cyclase-dehydratase-O-methyl transferase. J Bacteriol 174:1810-20 (1992) PMID:1548230
